Dibenzthion (JAN)
KEGG drug D01335
Also called: Sulbentine (INN)

[Properties]
Formula: C17H18N2S2
Exact mass: 314.0911
Mol weight: 314.47

[Efficacy]
Antifungal

[Classification]
Anatomical Therapeutic Chemical (ATC) classification > D DERMATOLOGICALS > D01 ANTIFUNGALS FOR DERMATOLOGICAL USE > D01A ANTIFUNGALS FOR TOPICAL USE > D01AE Other antifungals for topical use > D01AE09 Sulbentine

[Comment]
Same as: C12767
ATC code: D01AE09

[Cross-references]
CAS: 350-12-9
PubChem: 7848398
LigandBox: D01335
NIKKAJI: J5.690A
